2H-Benzo(a)quinolizin-2-ol, 2-Ethyl-1,3,4,6,7,11b-hexahydro-3-isobutyl-9,10-dimethoxy-
Rattus norvegicus, Comparative Toxicogenomics Database, MeSH D012369

2H-Benzo(a)quinolizin-2-ol, 2-Ethyl-1,3,4,6,7,11b-hexahydro-3-isobutyl-9,10-dimethoxy- results in decreased activity of protein:
- Slc18a2 (PMID 25370842)

Interactions in context:
- 2H-Benzo(a)quinolizin-2-ol, 2-Ethyl-1,3,4,6,7,11b-hexahydro-3-isobutyl-9,10-dimethoxy- inhibits the reaction [N-Methyl-3,4-methylenedioxyamphetamine results in decreased expression of SLC6A4 protein] (PMID 25370842)

Effects on cell and tissue processes:
- 2H-Benzo(a)quinolizin-2-ol, 2-Ethyl-1,3,4,6,7,11b-hexahydro-3-isobutyl-9,10-dimethoxy- inhibits the reaction [N-Methyl-3,4-methylenedioxyamphetamine results in increased locomotory behavior] (PMID 25370842)
- 2H-Benzo(a)quinolizin-2-ol, 2-Ethyl-1,3,4,6,7,11b-hexahydro-3-isobutyl-9,10-dimethoxy- inhibits the reaction [N-Methyl-3,4-methylenedioxyamphetamine results in increased positive regulation of heat generation], in Body Regions (PMID 25370842)
- 2H-Benzo(a)quinolizin-2-ol, 2-Ethyl-1,3,4,6,7,11b-hexahydro-3-isobutyl-9,10-dimethoxy- promotes the reaction [N-Methyl-3,4-methylenedioxyamphetamine results in increased positive regulation of heat generation] (PMID 30923810)
- 2H-Benzo(a)quinolizin-2-ol, 2-Ethyl-1,3,4,6,7,11b-hexahydro-3-isobutyl-9,10-dimethoxy- inhibits the reaction [N-Methyl-3,4-methylenedioxyamphetamine affects regulation of serotonin secretion], in Corpus Striatum (PMID 25370842)
